Particulate Matter
Sus scrofa, Comparative Toxicogenomics Database, MeSH D052638

Particulate Matter results in increased expression of mRNA:
- IL18, IL1B, NOS2, PTGS2, TNF (PMID 35134483)

Particulate Matter results in increased expression of protein:
- MYD88, NLRP3 (PMID 35134483)

Particulate Matter results in increased phosphorylation of protein:
- RELA (PMID 35134483)

Interactions in context:
- mogroside V inhibits the reaction [Particulate Matter results in increased expression of IL18 mRNA] (PMID 35134483)
- mogroside V inhibits the reaction [Particulate Matter results in increased expression of NLRP3 protein] (PMID 35134483)
- mogroside V inhibits the reaction [Particulate Matter results in increased expression of NOS2 mRNA] (PMID 35134483)
- mogroside V inhibits the reaction [Particulate Matter results in increased expression of PTGS2 mRNA] (PMID 35134483)
- mogroside V inhibits the reaction [Particulate Matter results in increased phosphorylation of RELA protein] (PMID 35134483)
- mogroside V inhibits the reaction [Particulate Matter results in increased expression of TNF mRNA] (PMID 35134483)

Effects on cell and tissue processes:
- mogroside V inhibits the reaction [[Particulate Matter affects nitric oxide metabolic process] which results in increased abundance of Nitric Oxide], in Macrophages, Alveolar, Cell Line, Intracellular Space (PMID 35134483)
- Particulate Matter affects nitric oxide metabolic process, in Macrophages, Alveolar, Cell Line, Intracellular Space (PMID 35134483)
- [Particulate Matter affects nitric oxide metabolic process] which results in increased abundance of Nitric Oxide, in Macrophages, Alveolar, Cell Line, Intracellular Space (PMID 35134483)
- mogroside V inhibits the reaction [[Particulate Matter affects reactive oxygen species metabolic process] which results in increased abundance of Reactive Oxygen Species], in Macrophages, Alveolar, Cell Line, Intracellular Space (PMID 35134483)
- Particulate Matter affects reactive oxygen species metabolic process, in Macrophages, Alveolar, Cell Line, Intracellular Space (PMID 35134483)
- [Particulate Matter affects reactive oxygen species metabolic process] which results in increased abundance of Reactive Oxygen Species, in Macrophages, Alveolar, Cell Line, Intracellular Space (PMID 35134483)
